TPP regulon
Synechococcus sp. JA-3-3Ab, RegPrecise 3

Biological process: Thiamine biosynthesis
Effector: Thiamine pyrophosphate
Regulator family: RF00059
Regulog: TPP - Cyanobacteria
Regulator type: RNA regulatory element
Size: 1 genes in 1 operons
Method: comparative genomics reconstruction; positions are relative to the first gene's start codon

Regulated operons:
Operon thiC
  Element: CACAACACGCTAGGA... at -107 (score 66.2)
  thiC (CYA_0011): Phosphomethylpyrimidine synthase
